Organism: Staphylococcus haemolyticus (strain JCSC1435)

Sub-pathway: UDP from UMP (UMPK route)
Step 1 of 1: Uridylate kinase, gene pyrH (SH1656), UniProt Q4L5W0, EC 2.7.4.22
  UMP + ATP = UDP + ADP [RHEA:24400]
  Regulation: Allosterically activated by GTP. Inhibited by UTP.
  Location: Cytoplasm
  Function: Catalyzes the reversible phosphorylation of UMP to UDP.
  Evidence for the pathway: by sequence model

Sub-pathway: CTP from UDP
Step 2 of 2: CTP synthase, gene pyrG (SH0908), UniProt Q4L808, EC 6.3.4.2
  UTP + L-glutamine + ATP + H2O = CTP + L-glutamate + ADP + phosphate + 2 H(+) [RHEA:26426]
  L-glutamine + H2O = L-glutamate + NH4(+) [RHEA:15889]
  UTP + NH4(+) + ATP = CTP + ADP + phosphate + 2 H(+) [RHEA:16597]
  Regulation: Allosterically activated by GTP, when glutamine is the substrate; GTP has no effect on the reaction when ammonia is the substrate. The allosteric effector GTP functions by stabilizing the protein conformation that binds the tetrahedral intermediate(s) formed during glutamine hydrolysis. Inhibited by the product CTP, via allosteric rather than competitive inhibition.
  Evidence for the pathway: by sequence model

Pathway: CTP biosynthesis via de novo pathway (pyrimidine metabolism) in Staphylococcus haemolyticus (strain JCSC1435).
